Reaction: L-glutamo group + NH4(+) = N(2)-L-glutamino group + H2O
Not balanced or not checked.
Compounds:
- L-glutamo group (MNXM728952; chebi:46854), C5H8NO4*, charge 0, SMILES [*]N[C@@H](CCC(=O)O)C(=O)O
- NH4(+) (MNXM729302; chebi:28938), H4N, charge 1, SMILES [H][N+]([H])([H])[H]
- N(2)-L-glutamino group (MNXM729166; chebi:32668), C5H9N2O3*, charge 0, SMILES [*]N[C@@H](CCC(N)=O)C(=O)O
- H2O (WATER; mnx:WATER), H2O, charge 0, SMILES [H]O[H]

The same reaction in each source database:
- MetaCyc: a [protein] C-terminal L-glutamine + H2O => a [protein] C-terminal L-glutamate + ammonium + H+
- MetaCyc: a [prokaryotic ubiquitin-like protein] C-terminal L-glutamine + H2O => a [prokaryotic ubiquitin-like protein] C-terminal L-glutamate + ammonium + H+

Names: Pup amidohydrolase; peptidyl-glutaminase
EC numbers: 3.5.1.119 (Pup amidohydrolase); 3.5.1.43 (peptidyl-glutaminase)
Source identifiers: MetaCyc PEPTIDYL-GLUTAMINASE-RXN, MetaCyc RXN-16706
MetaNetX MNXR148666
